Dihydro-beta-Erythroidine
Mus musculus, Comparative Toxicogenomics Database, MeSH D004079

Interactions in context:
- Dihydro-beta-Erythroidine inhibits the reaction [Nicotine results in increased expression of ATOH1 mRNA] (PMID 23056257)
- Dihydro-beta-Erythroidine inhibits the reaction [Nicotine results in decreased expression of CCND1 mRNA] (PMID 23056257)
- Dihydro-beta-Erythroidine binds to and results in decreased activity of [CHRNA4 protein binds to CHRNB2 protein] (PMID 20100906)
- Dihydro-beta-Erythroidine inhibits the reaction [3-(2-(pyrrolidinyl)methoxy)pyridine analog results in increased activity of [CHRNA4 protein binds to CHRNB2 protein]] (PMID 16569710)

Effects on cell and tissue processes:
- [Dihydro-beta-Erythroidine binds to and results in decreased activity of [CHRNA4 protein binds to CHRNB2 protein]] inhibits the reaction [Nicotine results in increased excitatory postsynaptic potential], in Amygdala, Neurons (PMID 18272879)
